MNXR197853: ATP:D-tagatose 6-phosphotransferase

Reaction: D-tagatofuranose 6-phosphate + H(+) + ADP = D-tagatopyranose + ATP
Mass and charge balanced.
Compounds:
- D-tagatofuranose 6-phosphate (MNXM1107945; chebi:58695), C6H11O9P, charge -2, SMILES O=P([O-])([O-])OC[C@H]1OC(O)(CO)[C@@H](O)[C@H]1O
- H(+) (MNXM1; mnx:PROTON), H, charge 1, SMILES [H+]
- ADP (MNXM40333; chebi:456216), C10H12N5O10P2, charge -3, SMILES NC1=NC=NC2=C1N=CN2[C@@H]1O[C@H](COP(=O)([O-])OP(=O)([O-])[O-])[C@@H](O)[C@H]1O
- D-tagatopyranose (MNXM1364099; chebi:4249), C6H12O6, charge 0, SMILES OCC1(O)OC[C@@H](O)[C@H](O)[C@@H]1O
- ATP (MNXM3; chebi:30616), C10H12N5O13P3, charge -4, SMILES NC1=NC=NC2=C1N=CN2[C@@H]1O[C@H](COP(=O)([O-])OP(=O)([O-])OP(=O)([O-])[O-])[C@@H](O)[C@H]1O
EC numbers: 2.7.1.101 (tagatose kinase)

The same reaction in each source database:
- KEGG R02927 (ATP:D-tagatose 6-phosphotransferase): ATP + D-Tagatose <=> ADP + D-Tagatose 6-phosphate
- ModelSEED rxn02094 (ATP:D-tagatose 6-phosphotransferase; D-tagatose 6-phosphate kinase; R02927; tagatose 6-phosphate kinase (phosphorylating); tagatose kinase; tagatose-6-phosphate kinase): ATP + D-Tagatose = ADP + H+ + D-Tagatose 6-phosphate
